Biosynthesis of bleomycin A2, bleomycin B2 in Streptomyces mobaraensis NBRC 13819 = DSM 40847

Organism: Streptomyces mobaraensis NBRC 13819 = DSM 40847 (NCBI taxon 1223523)
Biosynthetic class: NRPS, Type I; PKS; saccharide
Locus: CP072827.1, positions 67932-158889. Evidence linking the locus to the compound: Knock-out studies
Annotation: completeness unknown, quality questionable.

Compounds
- bleomycin A2: SMILES CC1=C(N=C(N=C1N)[C@H](CC(=O)N)NC[C@@H](C(=O)N)N)C(=O)N[C@@H]([C@H](C2=CN=CN2)O[C@H]3[C@H]([C@H]([C@@H]([C@@H](O3)CO)O)O)O[C@@H]4[C@H]([C@H]([C@@H]([C@H](O4)CO)O)OC(=O)N)O)C(=O)N[C@H](C)[C@H]([C@H](C)C(=O)N[C@@H]([C@@H](C)O)C(=O)NCCC5=NC(=CS5)C6=NC(=CS6)C(=O)NCCC[S+](C)C)O; database ids npatlas:NPA020036
- bleomycin B2: SMILES CC1=C(N=C(N=C1N)[C@H](CC(=O)N)NC[C@@H](C(=O)N)N)C(=O)N[C@@H]([C@H](C2=CN=CN2)O[C@H]3[C@H]([C@H]([C@@H]([C@@H](O3)CO)O)O)O[C@@H]4[C@H]([C@H]([C@@H]([C@H](O4)CO)O)OC(=O)N)O)C(=O)N[C@H](C)[C@H]([C@H](C)C(=O)N[C@@H]([C@@H](C)O)C(=O)NCCC5=NC(=CS5)C6=NC(=CS6)C(=O)NCCCCN=C(N)N)O; database ids npatlas:NPA020040

Genes, in cluster order
- J7W19_00305 (QTT77479.1; 552 aa, - strand): ABC transporter ATP-binding protein. predicted role: transport
- J7W19_00310 (QTT72078.1; 326 aa, - strand): amidinotransferase
- blmB (J7W19_00315, QTT72079.1; 301 aa, - strand): bleomycin family antibiotic N-acetyltransferase BlmB. predicted role: biosynthetic, additional
- J7W19_00320 (QTT72080.1; 133 aa, - strand): hypothetical protein
- J7W19_00325 (QTT72081.1; 193 aa, - strand): ankyrin repeat domain-containing protein
- J7W19_00330 (QTT72082.1; 122 aa, - strand): bleomycin binding protein BLMA
- J7W19_00335 (QTT72083.1; 304 aa, - strand): aspartyl/asparaginyl beta-hydroxylase domain-containing protein
- J7W19_00340 (QTT72084.1; 424 aa, - strand): radical SAM protein. predicted role: biosynthetic, additional; domains PF04055
- rfaE2 (J7W19_00345, QTT72085.1; 498 aa, - strand): D-glycero-beta-D-manno-heptose 1-phosphate adenylyltransferase. predicted role: biosynthetic, additional; domains CTP_transf_like
- J7W19_00350 (QTT72086.1; 90 aa, - strand): hypothetical protein. predicted role: biosynthetic, additional; domain order PCP
- J7W19_00355 (QTT72087.1; 545 aa, - strand): carbamoyltransferase. predicted role: biosynthetic, additional; domains Carbam_trans_N
- J7W19_00360 (QTT72088.1; 390 aa, - strand): glycosyltransferase family 9 protein. predicted role: biosynthetic, additional; domains Glyco_transf_9
- J7W19_00365 (QTT72089.1; 187 aa, - strand): MbtH family NRPS accessory protein. predicted role: biosynthetic, additional
- J7W19_00370 (QTT72090.1; 462 aa, - strand): hypothetical protein. predicted role: biosynthetic, additional; domain order Condensation_DCL
- J7W19_00375 (QTT77480.1; 310 aa, - strand): TauD/TfdA family dioxygenase. predicted role: biosynthetic, additional; domain order TauD
- J7W19_00380 (QTT72091.1; 940 aa, - strand): AMP-binding protein. predicted role: biosynthetic, additional; domain order AMP-binding - PP-binding
- J7W19_00385 (QTT72092.1; 2632 aa, - strand): amino acid adenylation domain-containing protein. predicted role: biosynthetic; domain order Condensation_LCL - AMP-binding - PCP - Heterocyclization - AMP-binding - PCP - Heterocyclization
- asnB (J7W19_00390, QTT72093.1; 635 aa, - strand): asparagine synthase (glutamine-hydrolyzing). predicted role: biosynthetic, additional; domains GATase_7, Asn_synthase; EC 6.3.5.4
- J7W19_00395 (QTT72094.1; 504 aa, - strand): aspartyl/asparaginyl beta-hydroxylase domain-containing protein
- J7W19_00400 (QTT72095.1; 325 aa, - strand): NAD-dependent epimerase/dehydratase family protein. predicted role: biosynthetic, additional
- J7W19_00405 (QTT72096.1; 645 aa, - strand): hypothetical protein. predicted role: biosynthetic, additional; domain order PCP - Condensation_DCL
- J7W19_00410 (QTT72097.1; 2681 aa, - strand): amino acid adenylation domain-containing protein. predicted role: biosynthetic; domain order CAL_domain - PKS_PP - Condensation_LCL - AMP-binding - PCP - Condensation_DCL - AMP-binding
- J7W19_00415 (QTT72098.1; 1204 aa, - strand): non-ribosomal peptide synthetase. predicted role: biosynthetic; domain order Condensation_LCL - AMP-binding - PP-binding
- J7W19_00420 (QTT72099.1; 1841 aa, - strand): type I polyketide synthase. predicted role: biosynthetic; domain order PKS_KS(Hybrid-KS) - PKS_AT - cMT - PKS_KR - PCP
- J7W19_00425 (QTT72100.1; 1066 aa, - strand): non-ribosomal peptide synthetase. predicted role: biosynthetic; domain order Condensation_LCL - AMP-binding - PCP
- J7W19_00430 (QTT72101.1; 2139 aa, - strand): non-ribosomal peptide synthetase. predicted role: biosynthetic; domain order Condensation_LCL - AMP-binding - PCP - Condensation_DCL - AMP-binding - PCP
- J7W19_00435 (QTT72102.1; 643 aa, - strand): hypothetical protein. predicted role: biosynthetic, additional; domain order Condensation_LCL - PP-binding
- J7W19_00440 (QTT72103.1; 239 aa, - strand): phosphatidylserine decarboxylase
- J7W19_00445 (31 aa, - strand): SulP family inorganic anion transporter
- J7W19_00450 (QTT72104.1; 113 aa, - strand): winged helix-turn-helix transcriptional regulator. predicted role: regulatory
- J7W19_00455 (QTT72105.1; 117 aa, + strand): alkylphosphonate utilization protein
- J7W19_00460 (QTT72106.1; 2820 aa, + strand): amino acid adenylation domain-containing protein. predicted role: biosynthetic; domain order PCP - Condensation_LCL - AMP-binding - PCP - Condensation_LCL - AMP-binding - nMT - PCP
- J7W19_00465 (QTT72107.1; 337 aa, + strand): TauD/TfdA family dioxygenase. predicted role: biosynthetic, additional; domain order TauD
- J7W19_00470 (QTT72108.1; 250 aa, + strand): thioesterase. predicted role: biosynthetic, additional; domain order Thioesterase
- J7W19_00475 (QTT72109.1; 427 aa, + strand): MFS transporter. predicted role: transport
- J7W19_00480 (QTT72110.1; 272 aa, + strand): hypothetical protein
- J7W19_00485 (QTT72111.1; 578 aa, + strand): non-ribosomal peptide synthetase. predicted role: biosynthetic; domain order AMP-binding - PCP
- J7W19_00490 (QTT72112.1; 328 aa, + strand): TauD/TfdA family dioxygenase. predicted role: biosynthetic, additional; domain order TauD
- J7W19_00495 (QTT72113.1; 2657 aa, + strand): type I polyketide synthase. predicted role: biosynthetic; domain order CAL_domain - PKS_PP - PKS_KS(Modular-KS) - PKS_AT - PKS_DH - PKS_KR - ACP - Thioesterase
- J7W19_00500 (QTT77481.1; 205 aa, - strand): helix-turn-helix domain-containing protein. predicted role: other
- J7W19_00505 (QTT72114.1; 338 aa, + strand): alpha/beta hydrolase. predicted role: biosynthetic, additional; domains PF00561, Abhydrolase_6

Assembly line
Modules named Unk have no recorded position, so they may be out of order or listed twice.
Module Unk01 on J7W19_00430 (NRPS type1): adenylation selecting asparagine [Structure-based inference [PMID 28256838]]
Module Unk02 on J7W19_00430 (NRPS type1): adenylation selecting histidine [Structure-based inference [PMID 28256838]]
Module Unk03 on J7W19_00425 (NRPS type1): adenylation selecting alanine [Structure-based inference [PMID 28256838]]
Module Unk04 on J7W19_00415 (NRPS type1): adenylation selecting threonine [Structure-based inference [PMID 28256838]]
Module Unk05 on J7W19_00385 (NRPS type1): adenylation selecting beta-alanine [Structure-based inference [PMID 28256838]]
Module Unk06 on J7W19_00385 (NRPS type1): adenylation selecting cysteine [Structure-based inference [PMID 28256838]]
Module Unk07 on J7W19_00380 (NRPS type1): adenylation selecting cysteine [Structure-based inference [PMID 28256838]]

References: PMID 28256838